# DNA-directed RNA polymerases I, II, and III subunit RPABC5 (gene POLR2L, UniProt P62875, HMDBP11915, locus 11p15); also called RNA polymerases I, II, and III subunit ABC5, DNA-directed RNA polymerase III subunit L, RNA polymerase II 7.6 kDa subunit, RPB10 homolog, RPB7.6

Organism: Homo sapiens
Specific function: DNA-dependent RNA polymerase catalyzes the transcription of DNA into RNA using the four ribonucleoside triphosphates as substrates. Common component of RNA polymerases I, II and III which synthesize ribosomal RNA precursors, mRNA precursors and many functional non-coding RNAs, and a small RNAs, such as 5S rRNA and tRNAs, respectively. Pol II is the central component of the basal RNA polymerase II transcription machinery. Pols are composed of mobile elements that move relative to each other. In Pol II, POLR2L/RBP10 is part of the core element with the central large cleft (By similarity).

## Reactions
reaction R00435 (experimental data)
reaction R00441 (experimental data)
reaction R00442 (experimental data)
reaction R00443 (experimental data)

## Pathways
Cytosolic DNA-sensing pathway (map04623); Epstein-Barr virus infection (map05169); Huntington disease (map05016); Purine metabolism (map00230); Pyrimidine metabolism (map00240); RNA polymerase (map03020)

## Associated metabolites
Adenosine triphosphate; Pyrophosphate; Guanosine triphosphate; Cytidine triphosphate; Uridine triphosphate

## Gene Ontology
Biological process: transcription elongation from RNA polymerase II promoter; regulation of transcription from RNA polymerase I promoter; transcription elongation from RNA polymerase III promoter; termination of RNA polymerase III transcription; 7-methylguanosine mRNA capping; transcription-coupled nucleotide-excision repair; protein phosphorylation; mRNA splicing, via spliceosome; positive regulation of viral transcription; transcription initiation from RNA polymerase II promoter; viral reproduction
Cellular component: DNA-directed RNA polymerase II, core complex
Molecular function: DNA-directed RNA polymerase activity; DNA binding; zinc ion binding; metal ion binding